Reaction: 3 a reduced ferredoxin [iron-sulfur] cluster (MNXM169) + 5 ATP (MNXM3) + 5 H2O (WATER) = 3 an oxidized ferredoxin [iron-sulfur] cluster (MNXM178) + 5 ADP (MNXM40333) + 5 phosphate (MNXM9)
Not balanced or not checked.

The same reaction in each source database:
- ModelSEED: 5 H2O + 5 ATP + 3 Reducedferredoxin = 5 ADP + 5 Phosphate + 5 H+ + 3 Oxidizedferredoxin

Names: R_Reduced_ferredoxin_dinitrogen_oxidoreductase__ATP_hydrolysing_; R_R00002_c; R_Reduced_ferredoxin_dinitrogen_oxidoreductase_ATP_hydrolysing_

Source identifiers: ModelSEED rxn31380
MetaNetX MNXR179770
